Organism: Shewanella loihica (strain ATCC BAA-1088 / PV-4)

Member: Cyclic pyranopterin monophosphate synthase, gene moaC (Shew_0089), UniProt A3Q913, EC 4.6.1.17
  (8S)-3',8-cyclo-7,8-dihydroguanosine 5'-triphosphate = cyclic pyranopterin phosphate + diphosphate [RHEA:49580]
  Function: Catalyzes the conversion of (8S)-3',8-cyclo-7,8-dihydroguanosine 5'-triphosphate to cyclic pyranopterin monophosphate (cPMP).
  Evidence for the pathway: by sequence model

Pathway: molybdopterin biosynthesis (cofactor biosynthesis) in Shewanella loihica (strain ATCC BAA-1088 / PV-4).
